Pathway figure: Metabolic engineering of Corynebacterium glutamicum for efficient production of optically pure (2R,3R)-2,3-butanediol
Paper: Metabolic engineering of Corynebacterium glutamicum for efficient production of optically pure (2R,3R)-2,3-butanediol. Mengyun Kou, et al. Microb Cell Fact. 2022;21:150. PMC9310479, F1

Caption: The (2R,3R)-2,3-butanediol biosynthesis pathway of C. glutamicum. Genes manipulated in this study are indicated in red. The bold arrows indicate metabolic fluxes increased by overexpression of the corresponding genes. The gray arrows indicate the reactions leading to a byproduct or presumably irrelevant reactions. Deleted genes are indicated with crosses. Downregulated genes are indicated with dashed arrows. GAP: glyceraldehyde-3-phosphate; DHAP: dihydroxyacetone phosphate; DHA: dihydroxyacetone; G3P: sn-glycerol 3-phosphate; PEP: phosphoenolpyruvate; OAA: oxaloacetate. Genes and their encoded enzymes: alsS, acetolactate synthase; alsD, acetolactate decarboxylase; ppc, phosphoenolpyruvate carboxylase; pyc, pyruvate carboxylase; icd, isocitrate dehydrogenase; gltA, citrate synthase. pta, phosphotransacetylase; ackA, acetate kinase; aceE, E1 component of the pyruvate dehydrogenase complex; nagD, putative phosphatase; butA, meso-2,3-butanediol dehydrogenase; bdhA, (2R,3R)-2,3-butanediol dehydrogenase; udhA, transhydrogenase; atplBEFHAGDC, atp operon structure, atpI, hypothetical protein; atpB, a subunit of H+-ATPase synthase; atpE, c subunit; atpF, b subunit; atpH, δ subunit; atpA, α subunit; atpG, γ subunit; atpD, β subunit; atpC, ε subunit
